Caption: Role of betaine in the methionine cycle in liver. Betaine provides an alternative pathway for methylation of homocysteine. BHMT, betaine-homocysteine S-methyltransferase. MS, methionine synthase. Modified from Craig ().
Paper: The betaine/GABA transporter and betaine: roles in brain, kidney, and liver. Stephen A. Kempson, et al. Front Physiol. 2014;5:159. PMC4006062, F4
Pathway figure: Role of betaine in the methionine cycle in liver
